MNXR196757: reaction in the MetaNetX namespace

Reaction: 6-C-glucosyl chrysin + H(+) + H2O = 1-phenyl-3-(3-C-glucosyl-2,4,6-trihydroxyphenyl)propane-1,3-dione
Mass and charge balanced.
Compounds:
- 6-C-glucosyl chrysin (MNXM114604; metacycM:CPD-15087), C21H19O9, charge -1, SMILES O=C1C=C(C2=CC=CC=C2)OC2=C1C(O)=C([C@@H]1O[C@H](CO)[C@@H](O)[C@H](O)[C@H]1O)C([O-])=C2
- H(+) (MNXM1; mnx:PROTON), H, charge 1, SMILES [H+]
- H2O (WATER; mnx:WATER), H2O, charge 0, SMILES [H]O[H]
- 1-phenyl-3-(3-C-glucosyl-2,4,6-trihydroxyphenyl)propane-1,3-dione (MNXM1364789; metacycM:CPD-15091), C21H22O10, charge 0, SMILES O=C(CC(=O)C1=C(O)C=C(O)C([C@@H]2O[C@H](CO)[C@@H](O)[C@H](O)[C@H]2O)=C1O)C1=CC=CC=C1
EC numbers: 4.2.1.M14

The same reaction in each source database:
- MetaCyc RXN-14088: 1-phenyl-3-(3-C-glucosyl-2,4,6-trihydroxyphenyl)propane-1,3-dione => H+ + 6-C-glucosyl chrysin + H2O
